Organism: Bos taurus
Type: enzyme
General function: Amino acid transport and metabolism

Associated metabolites
Pyridoxal 5'-phosphate

Protein: CTH protein (gene CTH, UniProt B0JYP8, BMDBP01373)